CDC34 (Homo sapiens): relations recorded in Comparative Toxicogenomics Database
Pathway Commons computed the links between genes from records about chemicals. Many just mean that two genes share a chemical or a treatment in the cited papers.

CDC34 has its expression controlled by INS [PMID 28628672].
CDC34 is affected by (-)-citrinin [PMID 30428381]; 2-methylcholine [PMID 21179406]; 2-palmitoylglycerol [PMID 37199045]; 3-isobutyl-1-methyl-7H-xanthine [PMID 28628672]; 4,4'-sulfonyldiphenol [PMID 28628672]; Arsenic Trioxide [PMID 17530438, 20458559]; Lactic Acid [PMID 30851411]; Licochalcone B [PMID 33647349]; N-methyl-4-phenylpyridinium; PhIP [PMID 16120219]; U0126 [PMID 12710931]; acrolein [PMID 24812010, 32699268]; aflatoxin B1 [PMID 30157460]; alpha-pinene [PMID 32699268]; aristolochic acid A [PMID 33212167]; benzo[a]pyrene [PMID 16120219, 20106945, 22228805]; bisphenol A [PMID 28628672, 31601247]; bisphenol F [PMID 28628672]; bortezomib [PMID 20977926]; copper(II) chloride [PMID 17211630]; cryptolepine [PMID 16120219]; cyclosporin A [PMID 27989131]; dexamethasone [PMID 28628672]; indometacin [PMID 28628672]; ivermectin [PMID 32959892].
CDC34 is affected by metformin [PMID 29309887]; methylmercury chloride [PMID 28001369]; nickel sulfate [PMID 18651567]; ochratoxin A [PMID 30428381]; ozone [PMID 32699268, 35430440]; paclitaxel [PMID 29309887]; phenobarbital [PMID 19159669]; sodium arsenite [PMID 30528433]; sunitinib [PMID 31533062]; urethane [PMID 28818685]; valproic acid [PMID 21318169, 29154799]; volatile organic compound [PMID 32699268].